# inhibitory lilrs
Organism: Homo sapiens
Source: CellPhoneDB, functional category of intercellular communication
Parent category: receptor

Members (3):
1. LILRB1, LILRB2, LILRB4